A KEGG ortholog group

[Diseases]
Permanent neonatal diabetes mellitus (H00512)
Pancreatic agenesis (H00861)

[Functional classification]
KEGG Orthology (KO) > Brite Hierarchies > Protein families: genetic information processing > Transcription factors
Transcription factors > Eukaryotic type > Basic helix-loop-helix (bHLH) > Tal/Twist/Atonal/Hen, Mesodermal Twist-like factors

This ortholog is pancreas-specific transcription factor 1a.
KEGG ortholog K09073
Symbol: PTF1A

[Genes in model organisms]
Homo sapiens (human): PTF1A
Mus musculus (house mouse): Ptf1a
Drosophila melanogaster (fruit fly): Fer1
Rattus norvegicus (rat): Ptf1a
Danio rerio (zebrafish): ptf1a

[References]
Rose SD et al. The role of PTF1-P48 in pancreatic acinar gene expression. J Biol Chem 276:44018-26 (2001) doi:10.1074/jbc.M106264200
